EC 1.2.1.89: D-glyceraldehyde dehydrogenase (NADP+) (BRENDA)
Reaction: D-glyceraldehyde + NADP+ + H2O = D-glycerate + NADPH + H+
Class: Oxidoreductases > Acting on the aldehyde or oxo group of donors > With NAD+ or NADP+ as acceptor
Synonyms: AldA, ALDH, GADH, GLD, glyceraldehyde dehydrogenase, Pto0332, Ta0809, TaAlDH
BRENDA pathways: Entner Doudoroff pathway; glycolysis
KEGG pathways: Glycerolipid metabolism; Glycolysis / Gluconeogenesis; Microbial metabolism in diverse environments; Pentose phosphate pathway
MetaCyc pathways: Entner-Doudoroff pathway III (semi-phosphorylative); glycolysis IV

Jung, J.H.; Lee, S.B. Identification and characterization of Thermoplasma acidophilum glyceraldehyde dehydrogenase: a new class of NADP+-specific aldehyde dehydrogenase (2006), Biochem. J., 397, 131-138.
Organisms: Thermoplasma acidophilum, Thermoplasma acidophilum JCM 9062
Protein: Ta0809 (Q9HK01) [Thermoplasma acidophilum, Thermoplasma acidophilum JCM 9062]
Natural substrates and products: D-glyceraldehyde + NADP+ + H2O -> D-glycerate + NADPH + H+ (the enzyme is involved in downstream portion of the non-phosphorylated EntnerDoudoroff pathway) [Thermoplasma acidophilum, Thermoplasma acidophilum JCM 9062]
Substrates and products: D-glyceraldehyde + NADP+ + H2O -> D-glycerate + NADPH + H+ (completely inactive when NAD+ is substituted for NADP+) [Thermoplasma acidophilum, Thermoplasma acidophilum JCM 9062]; D-glyceraldehyde 3-phosphate + NADP+ + H2O -> D-glycerate 3-phosphate + NADPH + H+ (activity is 33% compared to the activity with D-glyceraldehyde) [Thermoplasma acidophilum, Thermoplasma acidophilum JCM 9062]; glycolaldehyde + NADP+ -> glycolate + NADPH + H+ (activity is 14% compared to the activity with D-glyceraldehyde) [Thermoplasma acidophilum, Thermoplasma acidophilum JCM 9062]; no activity towards ketoaldehyde (methylglyoxal), alkyl aldehydes (formaldehyde, acetaldehyde and propionaldehyde) or aromatic aldehydes (phenylacetaldehyde and 4-nitrobenzaldehyde) [Thermoplasma acidophilum, Thermoplasma acidophilum JCM 9062]
Cofactors: NADP+ (completely inactive when NAD+ is substituted for NADP+) [Thermoplasma acidophilum]
Activators (+): 2-mercaptoethanol (1 mM, activity is enhanced more than 2fold) [Thermoplasma acidophilum]; 4-chloromercuribenzoic acid (1 mM, completely inhibits activity) [Thermoplasma acidophilum]; 4-hydroxymercuribenzoic acid (1 mM, completely inhibits activity) [Thermoplasma acidophilum]; DTT (1 mM, activity is enhanced more than 2fold) [Thermoplasma acidophilum]; glutathione (1 mM, activity is enhanced more than 2fold) [Thermoplasma acidophilum]
Inhibitors (-): Ca2+ (1 mM, 12 h, 4°C, complete loss of activity) [Thermoplasma acidophilum]; Cd2+ (1 mM, 12 h, 4°C, 93% loss of activity) [Thermoplasma acidophilum]; Cu2+ (1 mM, 12 h, 4°C, complete loss of activity) [Thermoplasma acidophilum]; Hg2+ (1 mM, 12 h, 4°C, 99% loss of activity) [Thermoplasma acidophilum]; Mg2+ (1 mM, 12 h, 4°C, 24% loss of activity) [Thermoplasma acidophilum]; Mn2+ (1 mM, 12 h, 4°C, 44% loss of activity) [Thermoplasma acidophilum]; Ni2+ (1 mM, 12 h, 4°C, 58% loss of activity) [Thermoplasma acidophilum]; Zn2+ (1 mM, 12 h, 4°C, 46% loss of activity) [Thermoplasma acidophilum]
KM: 0.017 mM for NADP+ (pH 8.0, 50°C) [Thermoplasma acidophilum]; 0.33 mM for D-glyceraldehyde (pH 8.0, 50°C) [Thermoplasma acidophilum]
Specific activity: 2.85 µmol/min/mg (pH 8.0, 50°C) [Thermoplasma acidophilum]
Function: physiological function (the enzyme is involved in downstream portion of the non-phosphorylated EntnerDoudoroff pathway) [Thermoplasma acidophilum]
Subunits: homotetramer (4 * 53000, SDS-PAGE) [Thermoplasma acidophilum]; tetramer (4 * 54782, calculated from sequence) [Thermoplasma acidophilum]
Molecular weight: 53000 Da (4 * 53000, SDS-PAGE) [Thermoplasma acidophilum]; 54782 Da (4 * 54782, calculated from sequence) [Thermoplasma acidophilum]; 215000 Da (gel filtration) [Thermoplasma acidophilum]
pH optimum: 8 [Thermoplasma acidophilum]
pH range: 6-10 (pH 6.0: about 65% of maximal activity, pH 10.0: about 70% of maximal activity) [Thermoplasma acidophilum]
Temperature optimum: 50-55 °C [Thermoplasma acidophilum]
Temperature range: 30-70 °C (30°C: about 50% of maximal activity, 70°C: about 60% of maximal activity) [Thermoplasma acidophilum]
pH stability: 6-8 (24 h, stable) [Thermoplasma acidophilum]
Thermal stability: 60 °C (stable for 2 h) [Thermoplasma acidophilum]; 80 °C (activity is decreased to less than 50% within 20 min) [Thermoplasma acidophilum]
Names used: GLD [Thermoplasma acidophilum]; glyceraldehyde dehydrogenase [Thermoplasma acidophilum]; Ta0809 (locus name) [Thermoplasma acidophilum]

Reher, M.; Schnheit, P. Glyceraldehyde dehydrogenases from the thermoacidophilic euryarchaeota Picrophilus torridus and Thermoplasma acidophilum, key enzymes of the non-phosphorylative Entner-Doudoroff pathway, constitute a novel enzyme family within the aldehyde dehydrogenase superfamily (2006), FEBS Lett., 580, 1198-1204.
Organisms: Picrophilus torridus, Picrophilus torridus DSM 9790, Thermoplasma acidophilum, Thermoplasma acidophilum JCM 9062
Protein: PTO0332 (Q6L285) [Picrophilus torridus, Picrophilus torridus DSM 9790]; Ta0809 (Q9HK01) [Thermoplasma acidophilum, Thermoplasma acidophilum JCM 9062]
Natural substrates and products: D-glyceraldehyde + NADP+ + H2O -> D-glycerate + NADPH + H+ (the enzyme is involved in the non-phosphorylative EntnerâDoudoroff pathway) [Thermoplasma acidophilum, Picrophilus torridus, Thermoplasma acidophilum JCM 9062, Picrophilus torridus DSM 9790]
Substrates and products: D-glyceraldehyde + NADP+ + H2O -> D-glycerate + NADPH + H+ (completely inactive with NAD+) [Thermoplasma acidophilum, Picrophilus torridus, Thermoplasma acidophilum JCM 9062, Picrophilus torridus DSM 9790]; D-glyceraldehyde 3-phosphate + NADP+ + H2O -> D-glycerate 3-phosphate + NADPH + H+ (catalytic efficiency (kcat/Km) for D-glyceraldehyde 3-phosphate is 1.4% compared to the catalytic efficiency with D-glyceraldehyde) [Picrophilus torridus, Picrophilus torridus DSM 9790]; D-glyceraldehyde 3-phosphate + NADP+ + H2O -> D-glycerate 3-phosphate + NADPH + H+ (catalytic efficiency (kcat/Km) for glyceraldehyde 3-phosphate is less than 1% compared to the catalytic efficiency with D-glyceraldehyde) [Thermoplasma acidophilum, Thermoplasma acidophilum JCM 9062]; glycolaldehyde + NADP+ -> glycolate + NADPH + H+ (catalytic efficiency (kcat/Km) for glycolaldehyde is 1% compared to the catalytic efficiency with D-glyceraldehyde) [Picrophilus torridus, Picrophilus torridus DSM 9790]; glycolaldehyde + NADP+ -> glycolate + NADPH + H+ (catalytic efficiency (kcat/Km) for glycolaldehyde is about 2% compared to the catalytic efficiency with D-glyceraldehyde) [Thermoplasma acidophilum, Thermoplasma acidophilum JCM 9062]; no activity with: acetaldehyde, crotonaldehyde, benzaldehyde, succinate semialdehyde, and dihydroxyacetone [Picrophilus torridus, Picrophilus torridus DSM 9790]
Cofactors: NADP+ (completely inactive with NAD+) [Thermoplasma acidophilum, Picrophilus torridus]
Inhibitors (-): D-glyceraldehyde (slight substrate inhibition, 25% inhibition at 2 mM) [Picrophilus torridus]
KM: 0.06 mM for D-glyceraldehyde (pH 6.9, 58°C) [Picrophilus torridus]; 0.2 mM for D-glyceraldehyde (pH 6.9, 58°C) [Thermoplasma acidophilum]; 0.36 mM for NADP+ (pH 6.9, 58°C) [Thermoplasma acidophilum]; 0.42 mM for NADP+ (pH 6.9, 58°C) [Picrophilus torridus]; 5.1 mM for D-glycerate (pH 6.9, 58°C) [Picrophilus torridus]; 11.1 mM for glycolaldehyde (pH 6.9, 58°C) [Picrophilus torridus]; 12.3 mM for glycolaldehyde (pH 6.9, 58°C) [Thermoplasma acidophilum]; 18.3 mM for D-glycerate (pH 6.9, 58°C) [Thermoplasma acidophilum]
kcat: 10 s-1 for NADP+ (pH 6.9, 58°C) [Picrophilus torridus]; 10 s-1 for D-glyceraldehyde (pH 6.9, 58°C) [Picrophilus torridus]; 12 s-1 for D-glycerate (pH 6.9, 58°C) [Picrophilus torridus]; 20 s-1 for D-glycerate (pH 6.9, 58°C) [Thermoplasma acidophilum]; 20 s-1 for glycolaldehyde (pH 6.9, 58°C) [Picrophilus torridus]; 25 s-1 for NADP+ (pH 6.9, 58°C) [Thermoplasma acidophilum]; 26 s-1 for D-glyceraldehyde (pH 6.9, 58°C) [Thermoplasma acidophilum]; 37 s-1 for glycolaldehyde (pH 6.9, 58°C) [Thermoplasma acidophilum]
kcat/KM: 1.1 mM-1 s-1 for D-glycerate (pH 6.9, 58°C) [Thermoplasma acidophilum]; 1.8 mM-1 s-1 for glycolaldehyde (pH 6.9, 58°C) [Picrophilus torridus]; 2.4 mM-1 s-1 for D-glycerate (pH 6.9, 58°C) [Picrophilus torridus]; 3 mM-1 s-1 for glycolaldehyde (pH 6.9, 58°C) [Thermoplasma acidophilum]; 24 mM-1 s-1 for NADP+ (pH 6.9, 58°C) [Picrophilus torridus]; 70 mM-1 s-1 for NADP+ (pH 6.9, 58°C) [Thermoplasma acidophilum]; 130 mM-1 s-1 for D-glyceraldehyde (pH 6.9, 58°C) [Thermoplasma acidophilum]; 167 mM-1 s-1 for D-glyceraldehyde (pH 6.9, 58°C) [Picrophilus torridus]
Specific activity: 6 µmol/min/mg (pH 6.9, 58°C) [Picrophilus torridus]
Function: physiological function (the enzyme is involved in the non-phosphorylative EntnerâDoudoroff pathway) [Thermoplasma acidophilum, Picrophilus torridus]
Subunits: homodimer (2 * 56000, SDS-PAGE) [Thermoplasma acidophilum, Picrophilus torridus]; homodimer (2 * 54700, calculated from sequence) [Thermoplasma acidophilum]; homodimer (2 * 55200, calculated from sequence) [Picrophilus torridus]
Molecular weight: 54700 Da (2 * 54700, calculated from sequence) [Thermoplasma acidophilum]; 55200 Da (2 * 55200, calculated from sequence) [Picrophilus torridus]; 56000 Da (2 * 56000, SDS-PAGE) [Thermoplasma acidophilum, Picrophilus torridus]; 115000 Da (gel filtration) [Picrophilus torridus]; 120000 Da (gel filtration) [Thermoplasma acidophilum]
pH optimum: 6.6 [Picrophilus torridus]; 6.9 (assay at) [Picrophilus torridus]; 7.6 [Thermoplasma acidophilum]; 7.9 (assay at) [Thermoplasma acidophilum]
pH range: 4.3-8.1 (pH 4.3: about 50% of maximal activity, pH 8.1: about 50% of maximal activity) [Picrophilus torridus]; 5.8-8.7 (pH 5.8: about 50% of maximal activity, pH 8.7: about 50% of maximal activity) [Thermoplasma acidophilum]
Temperature optimum: 58 °C (assay at) [Thermoplasma acidophilum, Picrophilus torridus]; 63 °C [Thermoplasma acidophilum, Picrophilus torridus]
Thermal stability: 60 °C (2 h, stable) [Thermoplasma acidophilum, Picrophilus torridus]; 70 °C (half-life: 15 min) [Picrophilus torridus]; 70 °C (half-life: 40 min) [Thermoplasma acidophilum]
Cloning: expression in Escherichia coli [Picrophilus torridus]
Names used: GADH [Thermoplasma acidophilum, Picrophilus torridus]; Pto0332 (locus name) [Picrophilus torridus]; Ta0809 (locus name) [Thermoplasma acidophilum]

Steffler, F.; Sieber, V. Refolding of a thermostable glyceraldehyde dehydrogenase for application in synthetic cascade biomanufacturing (2013), PLoS One, 8, e70592.
Organisms: Thermoplasma acidophilum, Thermoplasma acidophilum JCM 9062
Protein: Ta0809 (Q9HK01) [Thermoplasma acidophilum, Thermoplasma acidophilum JCM 9062]
Substrates and products: D-glyceraldehyde + NADP+ + H2O -> D-glycerate + NADPH + H+ (also accepts NAD+ under technically relevant conditions, cofactor above 1 mM) [Thermoplasma acidophilum, Thermoplasma acidophilum JCM 9062]; no activity with acetaldehyde, propionaldehyde, n-butyraldehyde, pyruvaldehyde, isobutyraldehyde or D-glucose [Thermoplasma acidophilum, Thermoplasma acidophilum JCM 9062]
Cofactors: NADP+ (also accepts NAD+ under technically relevant conditions, cofactor above 1 mM, Km for NADP+: 0.022 mM, Km for NAD+ is 22.13 mM, at H 6.2, 50°C) [Thermoplasma acidophilum]
KM: 0.022 mM for NADP+ (pH 6.2, 50°C) [Thermoplasma acidophilum]
pH optimum: 6.2 (assay at) [Thermoplasma acidophilum]
Temperature optimum: 50 °C (assay at) [Thermoplasma acidophilum]
Organic solvents: guanidine-HCl (the stability of the enzyme is ca. 28 kJ/mol both at 25°C and 40°C) [Thermoplasma acidophilum]; isobutanol (the stability of the enzyme is ca. 28 kJ/mol both at 25°C and 40°C) [Thermoplasma acidophilum]
Cloning: the gene of TaAlDH is synthesized and cloned into a T7 based vector system for recombinant expression in Escherichia coli. Using matrix-assisted refolding of inclusion bodies the yield of enzyme production is enhanced 43fold [Thermoplasma acidophilum]
Application: synthesis (the enzyme accept NAD+ as cofactor under technically relevant conditions, making it suitable for application in the artificial glycolysis by synthetic cascade biomanufacturing) [Thermoplasma acidophilum]
Names used: Ta0809 (locus name) [Thermoplasma acidophilum]; TaAlDH [Thermoplasma acidophilum]

Steffler, F.; Guterl, J.K.; Sieber, V. Improvement of thermostable aldehyde dehydrogenase by directed evolution for application in Synthetic Cascade Biomanufacturing (2013), Enzyme Microb. Technol., 53, 307-314.
Organisms: Thermoplasma acidophilum
Protein: Ta0809 (Q9HK01)
Substrates and products: D-glyceraldehyde + NAD+ -> D-glycerate + NADH + H+ (NAD+ is a very poor cofactor for wild-type); D-glyceraldehyde + NADP+ + H2O -> D-glycerate + NADPH + H+; glyceraldehyde + NAD+ + H2O -> glycerate + NADH + H+; no activity with acetaldehyde and isobutyraldehyde
Cofactors: NAD+; NADH (poor cofoactor); NADPH (NADPH is preferred over NADH)
KM: 0.021 mM for NADP+ (wild-type, pH 7.0, 50°C); 0.031 mM for NADP+ (mutant F34M/Y399C/S405N, pH 7.0, 50°C); 0.036 mM for NADP+ (mutant F34M/S405N, pH 7.0, 50°C); 16.7 mM for NAD+ (mutant F34M/Y399C/S405N, pH 7.0, 50°C); 16.7 mM for NAD+ (mutant enzyme F34M/Y399C/S405N, at pH 7.0 and 50°C); 17.6 mM for NAD+ (mutant F34M/S405N, pH 7.0, 50°C); 17.6 mM for NAD+ (mutant enzyme F34M/S405N, at pH 7.0 and 50°C); 22.7 mM for NAD+ (wild-type, pH 7.0, 50°C); 22.7 mM for NAD+ (wild type enzyme, at pH 7.0 and 50°C)
kcat: 1.64 s-1 for NAD+ (wild-type, pH 7.0, 50°C); 1.64 s-1 for NAD+ (wild type enzyme, at pH 7.0 and 50°C); 10.54 s-1 for NAD+ (mutant F34M/Y399C/S405N, pH 7.0, 50°C); 10.54 s-1 for NAD+ (mutant enzyme F34M/Y399C/S405N, at pH 7.0 and 50°C); 10.99 s-1 for NAD+ (mutant F34M/S405N, pH 7.0, 50°C); 10.99 s-1 for NAD+ (mutant enzyme F34M/S405N, at pH 7.0 and 50°C)
kcat/KM: 0.07 mM-1 s-1 for NAD+ (wild-type, pH 7.0, 50°C); 0.07 mM-1 s-1 for NAD+ (wild type enzyme, at pH 7.0 and 50°C); 0.62 mM-1 s-1 for NAD+ (mutant F34M/S405N, pH 7.0, 50°C); 0.62 mM-1 s-1 for NAD+ (mutant enzyme F34M/S405N, at pH 7.0 and 50°C); 0.63 mM-1 s-1 for NAD+ (mutant F34M/Y399C/S405N, pH 7.0, 50°C); 0.63 mM-1 s-1 for NAD+ (mutant enzyme F34M/Y399C/S405N, at pH 7.0 and 50°C)
Variants: 34M/Y399C/S405N (the mutations enhance enzyme activity with the cofactor NAD+ by a factor of 55.7); F34L (the mutation enhances enzyme activity with the cofactor NAD+ by a factor of 3.2); F34M/D372N/S405N (the mutations enhance enzyme activity with the cofactor NAD+ by a factor of 7.2); F34M/D372N/Y399C/S405N (the mutations enhance enzyme activity with the cofactor NAD+ by a factor of 35.1); F34M/S405N (enhances enzyme activity with the cofactor NAD+ by a factor of eight); F34M/S405N (the mutations enhance enzyme activity with the cofactor NAD+ by a factor of 8.5 while impacts on enzyme stability and substrate specificity are negligible); F34M/W271R/S405N (the mutations enhance enzyme activity with the cofactor NAD+ by a factor of 22.6); F34M/W271S/S405N (the mutations enhance enzyme activity with the cofactor NAD+ by a factor of 42.5); F34M/W271S/Y399C/S405N (the mutations enhance enzyme activity with the cofactor NAD+ by a factor of 1.1); F34M/Y399C/S405N (enhances enzyme activity with the cofactor NAD+ by a factor of eight and enhances solubilty); S405C (the mutation enhances enzyme activity with the cofactor NAD+ by a factor of 6); S405N (the mutation enhances enzyme activity with the cofactor NAD+ by a factor of 7.4); W271S (the mutations enhance enzyme activity with the cofactor NAD+ by a factor of 17.1); Y399C (enhances the protein solubility after recombinant expression in Escherichia coli 6fold); Y399C (the mutation enhances the protein solubility after recombinant expression in Escherichia coli 6fold and enhances enzyme activity with the cofactor NAD+ by a factor of 6.4)
Subunits: x * 55000, SDS-PAGE
Molecular weight: 55000 Da (x * 55000, SDS-PAGE)
Organic solvents: isobutanol (wild-type, 50% residual activity at 3.1%, mutant F34M/S405N at 3.6%, mutant F34M/Y399C/S405N at 3.5%, respectively)
Cloning: expressed in Escherichia coli BL21(DE3) cells
Purification: HiTrap column chromatography
Names used: ALDH; Ta0809

Iermak, I.; Degtjarik, O.; Steffler, F.; Sieber, V.; Kuta Smatanova, I. Crystallization behaviour of glyceraldehyde dehydrogenase from Thermoplasma acidophilum (2015), Acta Crystallogr. Sect. F, 71, 1475-1480.
Organisms: Thermoplasma acidophilum
Protein: Ta0809 (Q9HK01)
Variants: F34M/S405N (crystallization data)
Crystal structure: structures of wild-type and mutant F34M/S405N, to 1.95 A resolution for wild-type and 2.14 and 2.10 A resolution for the mutant
Names used: Ta0809

Wu, X.; Xu, L.; Yan, M. A new NAD(+)-dependent glyceraldehyde dehydrogenase obtained by rational design of l-lactaldehyde dehydrogenase from Escherichia coli (2016), Biosci. Biotechnol. Biochem., 80, 2306-2310.
Organisms: Escherichia coli
Protein: aldA (P25553) (cf. EC 1.2.1.22)
Substrates and products: D-glyceraldehyde + NAD+ + H2O -> D-glycerate + NADH + H+ (activity of mutants N286E, N286H, N286T. No substrate for wild-type)
Cofactors: NAD+ (mutants N286E, N286H, N286T, but not wild-type show activtiy with NAD+)
KM: 1.14 mM for D-glyceraldehyde (mutant N286H, pH 7.0, 37°C); 1.97 mM for D-glyceraldehyde (mutant N286H, pH 7.0, 37°C); 2.2 mM for D-glyceraldehyde (mutant N286H, pH 7.0, 37°C)
kcat: 69.6 s-1 for D-glyceraldehyde (mutant N286H, pH 7.0, 37°C); 113.1 s-1 for D-glyceraldehyde (mutant N286H, pH 7.0, 37°C); 957 s-1 for D-glyceraldehyde (mutant N286H, pH 7.0, 37°C)
kcat/KM: 31.64 mM-1 s-1 for D-glyceraldehyde (mutant N286H, pH 7.0, 37°C); 99.2 mM-1 s-1 for D-glyceraldehyde (mutant N286H, pH 7.0, 37°C); 485.8 mM-1 s-1 for D-glyceraldehyde (mutant N286H, pH 7.0, 37°C)
Specific activity: 0.08 µmol/min/mg (mutant N286H, pH 7.0, 37°C); 0.13 µmol/min/mg (mutant N286H, pH 7.0, 37°C); 1.1 µmol/min/mg (mutant N286H, pH 7.0, 37°C)
Variants: N286E (engineering of L-lactaldehyde dehydrogenase. Contrary to wild-type, mutant is able to oxidate glyceraldehyde); N286H (engineering of L-lactaldehyde dehydrogenase. Contrary to wild-type, mutant is able to oxidate glyceraldehyde); N286T (engineering of L-lactaldehyde dehydrogenase. Contrary to wild-type, mutant is able to oxidate glyceraldehyde. Compared to L-lactaldehyde, N286T has a one-third lower Km value to glyceraldehyde.)
Thermal stability: 55 °C (1 h, 70% residual activity for mutant N286T)
Names used: AldA

Iermak, I.; Degtjarik, O.; Steffler, F.; Sieber, V.; Kuta Smatanova, I. Crystallization behaviour of glyceraldehyde dehydrogenase from Thermoplasma acidophilum (2015), Acta Crystallogr. F Struct. Biol. Commun., 71, 1475-1480 .
Organisms: Thermoplasma acidophilum, Thermoplasma acidophilum ATCC 25905
Protein: Ta0809 (Q9HK01) [Thermoplasma acidophilum, Thermoplasma acidophilum ATCC 25905]
Natural substrates and products: D-glyceraldehyde + NADP+ + H2O -> D-glycerate + NADPH + H+ [Thermoplasma acidophilum, Thermoplasma acidophilum ATCC 25905]
Substrates and products: NAD+ is a poor substrate [Thermoplasma acidophilum, Thermoplasma acidophilum ATCC 25905]
Cofactors: NADP+ [Thermoplasma acidophilum]
Variants: F34M/S405N (the mutant shows a slight increase in NAD+ acceptance and a 9fold improvement in catalytic efficiency with NAD+ compared with the wild type enzyme) [Thermoplasma acidophilum]
Subunits: x * 56446, calculated from amino acid sequence [Thermoplasma acidophilum]
Crystal structure: wild type enzyme, sitting drop vapor diffusion method, using 50 mM MOPS, 50 mM sodium HEPES pH 7.5, 20% (w/v) ethylene glycol, 10% (w/v) PEG 8000, 20 mM glutamic acid (racemic), 20 mM glycine, 20 mM serine (racemic), 20 mM alanine (racemic), 20 mM lysine-HCl (racemic). Mutant enzyme F34M/S405N, sitting drop vapor diffusion method, using 50 mM MES, 50 mM imidazole pH 6.5, 8.3% (w/v) PEG 8000, 16.7% (w/v) ethylene glycol, 20 mM sodium formate, 20 mM sodium citrate, 20 mM sodium oxamate, 20 mM ammonium acetate, 20 mM sodium potassium tartrate [Thermoplasma acidophilum]
Cloning: expressed in Escherichia coli BL21(DE3) cells [Thermoplasma acidophilum]
Purification: HisTrap column chromatography [Thermoplasma acidophilum]
Names used: ALDH [Thermoplasma acidophilum]; glyceraldehyde dehydrogenase [Thermoplasma acidophilum]